MNXR181352: alcohol dehydrogenase [NAD(P)+]

Reaction: NADH (MNXM10) + (2E)-geranial (MNXM1368412) + H(+) (MNXM1) = (1R,2S,4R)-borneol (MNXM733357) + NAD(+) (MNXM8)
Mass and charge balanced.
EC numbers: 1.1.1.71 (alcohol dehydrogenase [NAD(P)(+)])

The same reaction in each source database:
- ModelSEED rxn36017 (alcohol dehydrogenase [NAD(P)+]; ALCOHOL-DEHYDROGENASE-NADP+-RXN.c.metaexp.CPD-1903_GERANIAL_NAD_NADH; alcohol dehydrogenase [NAD(P)]; alcohol:NAD(P)+ oxidoreductase; aldehyde reductase (NADPH/NADH); retinal reductase): NAD + d-Borneol = NADH + H+ + Geranial
